Curated chemical-gene interactions, Comparative Toxicogenomics Database
Organism: Homo sapiens

The compound results in increased stability of protein:
- POLK (PMID 28823149)

Interactions in context:
- 2'-deoxycytidine 5'-triphosphate promotes the reaction [the compound results in increased stability of POLK protein] (PMID 28823149)

Effects on cell and tissue processes:
- the compound results in decreased DNA-templated DNA replication (PMID 28823149)
- [POLK protein results in increased translesion synthesis] which results in decreased susceptibility to the compound (PMID 28823149)

Compound: N(2)-furfuryl-deoxyguanosine (MeSH C000608473)
